beta-L-Fuc-(1->3)-alpha-D-GlcNAc-PP-Und (cpd47222) in ModelSEED biochemistry

formula C69H113NO16P2, charge -2, mass 1274.596; SMILES CC(=O)N[C@H]1[C@@H](OP(=O)([O-])OP(=O)([O-])OC/C=C(/C)CC/C=C(/C)CC/C=C(/C)CC/C=C(/C)CC/C=C(/C)CC/C=C(/C)CC/C=C(/C)CC/C=C(/C)CC/C=C(\C)CC/C=C(\C)CCC=C(C)C)O[C@H](CO)[C@@H](O)[C@@H]1O[C@H]1O[C@@H](C)[C@@H](O)[C@@H](O)[C@@H]1O; InChIKey ORYXFVQODWYDMG-QYDXEESESA-L

Synonyms: beta-L-Fuc-(1->3)-alpha-D-GlcNAc-diphospho-ditrans,octacis-undecaprenol; beta-L-fucopyranosyl-(1->3)-N-acetyl-alpha-D-glucosaminyl-diphospho-ditrans,octacis-undecaprenol

MetaCyc CPD-24812

Formed in:
- Undecaprenyl diphospho N-acetyl-glucosamine + GDP-beta-L-fucose <=> GDP + H+ + beta-L-Fuc-(1->3)-alpha-D-GlcNAc-PP-Und (rxn57235)
Consumed in:
- ADP-D-glycero-D-manno-heptose + beta-L-Fuc-(1->3)-alpha-D-GlcNAc-PP-Und <=> ADP + H+ + alpha-D,D-Hep-(1->3)-beta-L-Fuc-(1->3)-alpha-D-GlcNAc-diphospho-ditrans,octacis-undecaprenol (rxn58777)